Causal activity model. Organism: Homo sapiens.

1. Gq/11-coupled serotonin receptor activity, enabled by HTR2B [direct assay: PMID 30127358, PMID 36087581]
   input: GNAQ [PMID 30127358]
   occurs in: plasma membrane [PMID 12970106, PMID 15625277]
   part of: phospholipase C-activating serotonin receptor signaling pathway [PMID 30127358, PMID 36087581]
   small-molecule activator (+): serotonin(1+)
   directly positively regulates (+) step 2 (GNAQ G protein activity) [direct assay: PMID 30127358]
2. G protein activity, enabled by GNAQ [direct assay: PMID 37991948]
   occurs in: plasma membrane [PMID 19001095]
   part of: phospholipase C-activating serotonin receptor signaling pathway [PMID 37991948]
   directly positively regulates (+) step 3 (PLCB3 phosphatidylinositol-4,5-bisphosphate phospholipase C activity) [direct assay: PMID 37991948]
3. phosphatidylinositol-4,5-bisphosphate phospholipase C activity, enabled by PLCB3 [direct assay: PMID 9188725]
   occurs in: cytoplasm [PMID 29122926]
   output: 1D-myo-inositol 1,4,5-trisphosphate(6-) [PMID 9188725]; 1,2-diacyl-sn-glycerol [PMID 9188725]
   part of: phospholipase C-activating serotonin receptor signaling pathway [PMID 20966218]

Gene products: GNAQ, HTR2B, PLCB3

Model: HTR2B-mediated serotonin signaling via G-alpha-q (phospholipase c-activating, IP3, DAG) (Human).